Reaction: 6-phospho-D-gluconate:NAD+ 2-oxidoreductase (decarboxylating)
KEGG reaction R10221

## Equation
6-Phospho-D-gluconate + NAD+ <=> D-Ribulose 5-phosphate + CO2 + NADH + H+

## Compounds
- NAD+ (C00003, C21H28N7O14P2)
- NADH (C00004, C21H29N7O14P2)
- CO2 (C00011, CO2)
- H+ (C00080, H)
- D-Ribulose 5-phosphate (C00199, C5H11O8P)
- 6-Phospho-D-gluconate (C00345, C6H13O10P)

## Substrate-product pairs
- NAD+ / NADH (RC00001)
- D-Ribulose 5-phosphate / 6-Phospho-D-gluconate (RC00539)

## Pathways
- Pentose phosphate pathway (map00030)
- Metabolic pathways (map01100)
- Biosynthesis of secondary metabolites (map01110)
- Microbial metabolism in diverse environments (map01120)
- Carbon metabolism (map01200)

## Modules
- Pentose phosphate pathway (Pentose phosphate cycle) (M00004)
- Pentose phosphate pathway, oxidative phase, glucose 6P => ribulose 5P (M00006)

## Enzymes
- phosphogluconate dehydrogenase (NAD+-dependent, decarboxylating) (EC 1.1.1.343)
- phosphogluconate dehydrogenase [NAD(P)+-dependent, decarboxylating] (EC 1.1.1.351)

## Orthologs
- 6-phosphogluconate dehydrogenase (PGD, gnd, K00033): human PGD; budding yeast GND2, GND1; Arabidopsis AT1G64190, AT3G02360, AT5G41670; E. coli gnd

## Comment
- NADP+ (see R01528)

## Cross-references
- RHEA: 33026
